SCN3A (sodium channel, voltage-gated, type III, alpha subunit)
Signalling relations curated in SPIKE. Organism: Homo sapiens.

- Upstream: HDAC1-LSD1-COREST inhibits (-) SCN3A by transcription regulation [Ouyang 2009, PMID 19394292]
- Upstream: KDM1A inhibits (-) SCN3A [Shi 2005, PMID 16140033]